MNXR198026: R09050

Reaction: 13-hydroxylupanine (MNXM1371287) = Lupanine (MNXM1371491)
Not balanced or not checked.
Compounds:
- 13-hydroxylupanine (MNXM1371287; metacycM:13-HYDROXYLUPININE), C15H25N2O2, charge 1, SMILES O=C1CCCC2C3CC(CN12)C1C[C@H](O)CC[NH+]1C3
- Lupanine (MNXM1371491; seedM:cpd07658), C15H25N2O, charge 1, SMILES O=C1CCC[C@@H]2[C@@H]3C[C@@H](CN12)[C@@H]1CCCC[NH+]1C3

The same reaction in each source database:
- ModelSEED rxn15920 (R09050): Lupanine = 13-Hydroxylupinine
